L-leucine biosynthesis in Bacillus subtilis (strain 168)

Class: Amino-acid biosynthesis

Sub-pathway: L-leucine from 3-methyl-2-oxobutanoate
Step 1 of 4: 2-isopropylmalate synthase, gene leuA (BSU28280), UniProt P94565, EC 2.3.3.13
  3-methyl-2-oxobutanoate + acetyl-CoA + H2O = (2S)-2-isopropylmalate + CoA + H(+) [RHEA:21524]
  Cofactors: Mn(2+)
  Location: Cytoplasm
  Function: Catalyzes the condensation of the acetyl group of acetyl-CoA with 3-methyl-2-oxobutanoate (2-ketoisovalerate) to form 3-carboxy-3-hydroxy-4-methylpentanoate (2-isopropylmalate).
  Evidence for the pathway: by sequence model
Step 2 of 4: 3-isopropylmalate dehydratase large subunit, gene leuC (BSU28260), UniProt P80858, EC 4.2.1.33
  (2R,3S)-3-isopropylmalate = (2S)-2-isopropylmalate [RHEA:32287]
  Cofactors: [4Fe-4S] cluster
  Function: Catalyzes the isomerization between 2-isopropylmalate and 3-isopropylmalate, via the formation of 2-isopropylmaleate.
  Evidence for the pathway: by sequence model
Step 2 of 4: 3-isopropylmalate dehydratase small subunit, gene leuD (BSU28250), UniProt P94568, EC 4.2.1.33
  (2R,3S)-3-isopropylmalate = (2S)-2-isopropylmalate [RHEA:32287]
  Function: Catalyzes the isomerization between 2-isopropylmalate and 3-isopropylmalate, via the formation of 2-isopropylmaleate.
Step 3 of 4: 3-isopropylmalate dehydrogenase, gene leuB (BSU28270), UniProt P05645, EC 1.1.1.85
  (2R,3S)-3-isopropylmalate + NAD(+) = 4-methyl-2-oxopentanoate + CO2 + NADH [RHEA:32271]
  Cofactors: Mg(2+), Mn(2+)
  Location: Cytoplasm
Step 4 of 4: Branched-chain-amino-acid transaminase 1, gene ilvE (BSU02390), UniProt O31461, EC 2.6.1.42
  L-leucine + 2-oxoglutarate = 4-methyl-2-oxopentanoate + L-glutamate [RHEA:18321]
  L-isoleucine + 2-oxoglutarate = (S)-3-methyl-2-oxopentanoate + L-glutamate [RHEA:24801]
  L-valine + 2-oxoglutarate = 3-methyl-2-oxobutanoate + L-glutamate [RHEA:24813]
  Cofactors: pyridoxal 5'-phosphate
  Regulation: Inhibited by canaline.
  Function: Transaminates branched-chain amino acids and ketoglutarate. Involved in the final step of the methionine regeneration pathway, where ketomethiobutyrate (KMTB) is converted to methionine via a transamination. The amino donor preference is isoleucine, leucine, valine, phenylalanine, and tyrosine.
Step 4 of 4: Branched-chain-amino-acid aminotransferase 2, gene ilvK (BSU38550), UniProt P39576, EC 2.6.1.42
  L-leucine + 2-oxoglutarate = 4-methyl-2-oxopentanoate + L-glutamate [RHEA:18321]
  L-isoleucine + 2-oxoglutarate = (S)-3-methyl-2-oxopentanoate + L-glutamate [RHEA:24801]
  L-valine + 2-oxoglutarate = 3-methyl-2-oxobutanoate + L-glutamate [RHEA:24813]
  Cofactors: pyridoxal 5'-phosphate
  Regulation: Inhibited by canaline.
